FRRS1 (Homo sapiens): relations recorded in Comparative Toxicogenomics Database
This database curates links between chemicals and genes. Its gene-to-gene pairs are inferred by rule, often only because both genes are linked to the same chemical, so the cited papers may not show a direct effect.

FRRS1 has its expression controlled by TGFB1 [PMID 30165855].
FRRS1 is affected by 17beta-estradiol [PMID 30165855]; CH-223191 [PMID 29704546]; all-trans-retinoic acid [PMID 33167477]; aristolochic acid A [PMID 33212167]; bisphenol A [PMID 31601247]; cyclosporin A [PMID 27989131]; dicrotophos [PMID 28302478]; ethylparaben [PMID 37690743]; fulvestrant [PMID 31601247]; potassium chromate [PMID 22714537]; propanal [PMID 26079696]; silicon dioxide [PMID 25895662]; sodium arsenite [PMID 22714537].